Pathway: malonyl-CoA biosynthesis
Organism: Clostridium botulinum (strain Loch Maree / Type A3)

Class: Lipid metabolism

Sub-pathway: malonyl-CoA from acetyl-CoA
Step 1 of 1: Acetyl-coenzyme A carboxylase carboxyl transferase subunit beta, gene accD (CLK_3068), UniProt B1KU65, EC 2.1.3.15
  N(6)-carboxybiotinyl-L-lysyl-[protein] + acetyl-CoA = N(6)-biotinyl-L-lysyl-[protein] + malonyl-CoA [RHEA:54728]
  Cofactors: Zn(2+)
  Location: Cytoplasm
  Function: Component of the acetyl coenzyme A carboxylase (ACC) complex. Biotin carboxylase (BC) catalyzes the carboxylation of biotin on its carrier protein (BCCP) and then the CO(2) group is transferred by the transcarboxylase to acetyl-CoA to form malonyl-CoA.
  Evidence for the pathway: by sequence model
